Acrolein (part 13 of 29)
Homo sapiens, Comparative Toxicogenomics Database, MeSH D000171

- [Air Pollutants results in increased abundance of [Acrolein co-treated with methacrylaldehyde co-treated with alpha-pinene co-treated with Ozone]] which results in increased oxidation of KCTD5 mRNA (PMID 32699268)
- [Acrolein co-treated with methacrylaldehyde co-treated with alpha-pinene co-treated with Ozone] results in increased oxidation of KCTD9 mRNA (PMID 32699268)
- [Air Pollutants results in increased abundance of [Acrolein co-treated with methacrylaldehyde co-treated with alpha-pinene co-treated with Ozone]] which results in increased oxidation of KCTD9 mRNA (PMID 32699268)
- [Acrolein co-treated with methacrylaldehyde co-treated with alpha-pinene co-treated with Ozone] results in increased oxidation of KDELR1 mRNA (PMID 32699268)
- [Air Pollutants results in increased abundance of [Acrolein co-treated with methacrylaldehyde co-treated with alpha-pinene co-treated with Ozone]] which results in increased oxidation of KDELR1 mRNA (PMID 32699268)
- [Acrolein co-treated with methacrylaldehyde co-treated with alpha-pinene co-treated with Ozone] results in decreased expression of KDM2A mRNA (PMID 32699268)
- [Air Pollutants results in increased abundance of [Acrolein co-treated with methacrylaldehyde co-treated with alpha-pinene co-treated with Ozone]] which results in decreased expression of KDM2A mRNA (PMID 32699268)
- [Acrolein co-treated with methacrylaldehyde co-treated with Ozone] results in increased oxidation of KDM3A mRNA (PMID 32845096)
- [Acrolein co-treated with methacrylaldehyde co-treated with alpha-pinene co-treated with Ozone] results in increased oxidation of KDM4C mRNA (PMID 32699268)
- [Air Pollutants results in increased abundance of [Acrolein co-treated with methacrylaldehyde co-treated with alpha-pinene co-treated with Ozone]] which results in increased oxidation of KDM4C mRNA (PMID 32699268)
- [Acrolein co-treated with methacrylaldehyde co-treated with alpha-pinene co-treated with Ozone] results in increased oxidation of KDM5D mRNA (PMID 32699268)
- [Air Pollutants results in increased abundance of [Acrolein co-treated with methacrylaldehyde co-treated with alpha-pinene co-treated with Ozone]] which results in increased oxidation of KDM5D mRNA (PMID 32699268)
- Buthionine Sulfoximine inhibits the reaction [[KEAP1 gene mutant form results in increased activity of NFE2L2] which results in decreased susceptibility to Acrolein] (PMID 19608619)
- [KEAP1 gene mutant form results in increased activity of NFE2L2] which results in decreased susceptibility to Acrolein (PMID 19608619)
- [Acrolein co-treated with methacrylaldehyde co-treated with alpha-pinene co-treated with Ozone] results in increased oxidation of KHDC4 mRNA (PMID 32699268)
- [Air Pollutants results in increased abundance of [Acrolein co-treated with methacrylaldehyde co-treated with alpha-pinene co-treated with Ozone]] which results in increased oxidation of KHDC4 mRNA (PMID 32699268)
- [Acrolein co-treated with methacrylaldehyde co-treated with alpha-pinene co-treated with Ozone] results in increased oxidation of KHNYN mRNA (PMID 32699268)
- [Air Pollutants results in increased abundance of [Acrolein co-treated with methacrylaldehyde co-treated with alpha-pinene co-treated with Ozone]] which results in increased oxidation of KHNYN mRNA (PMID 32699268)
- [Acrolein co-treated with methacrylaldehyde co-treated with alpha-pinene co-treated with Ozone] results in increased oxidation of KIAA0753 mRNA (PMID 32699268)
- [Air Pollutants results in increased abundance of [Acrolein co-treated with methacrylaldehyde co-treated with alpha-pinene co-treated with Ozone]] which results in increased oxidation of KIAA0753 mRNA (PMID 32699268)
- [Acrolein co-treated with methacrylaldehyde co-treated with alpha-pinene co-treated with Ozone] results in increased oxidation of KIAA0930 mRNA (PMID 32699268)
- [Air Pollutants results in increased abundance of [Acrolein co-treated with methacrylaldehyde co-treated with alpha-pinene co-treated with Ozone]] which results in increased oxidation of KIAA0930 mRNA (PMID 32699268)
- [Acrolein co-treated with methacrylaldehyde co-treated with alpha-pinene co-treated with Ozone] results in increased oxidation of KIAA1191 mRNA (PMID 32699268)
- [Air Pollutants results in increased abundance of [Acrolein co-treated with methacrylaldehyde co-treated with alpha-pinene co-treated with Ozone]] which results in increased oxidation of KIAA1191 mRNA (PMID 32699268)
- [Acrolein co-treated with methacrylaldehyde co-treated with alpha-pinene co-treated with Ozone] results in decreased expression of KIAA1671 mRNA (PMID 32699268)
- [Air Pollutants results in increased abundance of [Acrolein co-treated with methacrylaldehyde co-treated with alpha-pinene co-treated with Ozone]] which results in decreased expression of KIAA1671 mRNA (PMID 32699268)
- [Acrolein co-treated with methacrylaldehyde co-treated with alpha-pinene co-treated with Ozone] results in increased oxidation of KIAA2013 mRNA (PMID 32699268)
- [Air Pollutants results in increased abundance of [Acrolein co-treated with methacrylaldehyde co-treated with alpha-pinene co-treated with Ozone]] which results in increased oxidation of KIAA2013 mRNA (PMID 32699268)
- [Acrolein co-treated with methacrylaldehyde co-treated with alpha-pinene co-treated with Ozone] results in increased oxidation of KIDINS220 mRNA (PMID 32699268)
- [Air Pollutants results in increased abundance of [Acrolein co-treated with methacrylaldehyde co-treated with alpha-pinene co-treated with Ozone]] which results in increased oxidation of KIDINS220 mRNA (PMID 32699268)
- [Acrolein co-treated with methacrylaldehyde co-treated with alpha-pinene co-treated with Ozone] results in decreased expression of and results in increased oxidation of KIF13A mRNA (PMID 32699268)
- [Air Pollutants results in increased abundance of [Acrolein co-treated with methacrylaldehyde co-treated with alpha-pinene co-treated with Ozone]] which results in decreased expression of and results in increased oxidation of KIF13A mRNA (PMID 32699268)
- [Acrolein co-treated with methacrylaldehyde co-treated with alpha-pinene co-treated with Ozone] results in increased oxidation of KIF18B mRNA (PMID 32699268)
- [Acrolein co-treated with methacrylaldehyde co-treated with Ozone] results in increased oxidation of KIF18B mRNA (PMID 32845096)
- [Air Pollutants results in increased abundance of [Acrolein co-treated with methacrylaldehyde co-treated with alpha-pinene co-treated with Ozone]] which results in increased oxidation of KIF18B mRNA (PMID 32699268)
- [Acrolein co-treated with methacrylaldehyde co-treated with alpha-pinene co-treated with Ozone] results in decreased expression of KIF23 mRNA (PMID 32699268)
- [Air Pollutants results in increased abundance of [Acrolein co-treated with methacrylaldehyde co-treated with alpha-pinene co-treated with Ozone]] which results in decreased expression of KIF23 mRNA (PMID 32699268)
- [Acrolein co-treated with methacrylaldehyde co-treated with Ozone] results in increased expression of KIF27 mRNA (PMID 32845096)
- [Acrolein co-treated with methacrylaldehyde co-treated with alpha-pinene co-treated with Ozone] results in increased oxidation of KIF2A mRNA (PMID 32699268)
- [Air Pollutants results in increased abundance of [Acrolein co-treated with methacrylaldehyde co-treated with alpha-pinene co-treated with Ozone]] which results in increased oxidation of KIF2A mRNA (PMID 32699268)
- [Acrolein co-treated with methacrylaldehyde co-treated with alpha-pinene co-treated with Ozone] results in increased oxidation of KIFBP mRNA (PMID 32699268)
- [Air Pollutants results in increased abundance of [Acrolein co-treated with methacrylaldehyde co-treated with alpha-pinene co-treated with Ozone]] which results in increased oxidation of KIFBP mRNA (PMID 32699268)
- [Acrolein co-treated with methacrylaldehyde co-treated with alpha-pinene co-treated with Ozone] results in increased oxidation of KIZ mRNA (PMID 32699268)
- [Air Pollutants results in increased abundance of [Acrolein co-treated with methacrylaldehyde co-treated with alpha-pinene co-treated with Ozone]] which results in increased oxidation of KIZ mRNA (PMID 32699268)
- [Acrolein co-treated with methacrylaldehyde co-treated with alpha-pinene co-treated with Ozone] results in increased oxidation of KLC1 mRNA (PMID 32699268)
- [Acrolein co-treated with methacrylaldehyde co-treated with Ozone] results in increased oxidation of KLC1 mRNA (PMID 32845096)
- [Air Pollutants results in increased abundance of [Acrolein co-treated with methacrylaldehyde co-treated with alpha-pinene co-treated with Ozone]] which results in increased oxidation of KLC1 mRNA (PMID 32699268)
- [Acrolein co-treated with methacrylaldehyde co-treated with alpha-pinene co-treated with Ozone] results in increased oxidation of KLF16 mRNA (PMID 32699268)
- [Air Pollutants results in increased abundance of [Acrolein co-treated with methacrylaldehyde co-treated with alpha-pinene co-treated with Ozone]] which results in increased oxidation of KLF16 mRNA (PMID 32699268)
- [Acrolein co-treated with methacrylaldehyde co-treated with alpha-pinene co-treated with Ozone] results in decreased expression of KLF5 mRNA (PMID 32699268)
- [Air Pollutants results in increased abundance of [Acrolein co-treated with methacrylaldehyde co-treated with alpha-pinene co-treated with Ozone]] which results in decreased expression of KLF5 mRNA (PMID 32699268)
- [Acrolein co-treated with methacrylaldehyde co-treated with alpha-pinene co-treated with Ozone] results in decreased expression of KLF6 mRNA (PMID 32699268)
- [Air Pollutants results in increased abundance of [Acrolein co-treated with methacrylaldehyde co-treated with alpha-pinene co-treated with Ozone]] which results in decreased expression of KLF6 mRNA (PMID 32699268)
- [Acrolein co-treated with methacrylaldehyde co-treated with alpha-pinene co-treated with Ozone] results in increased oxidation of KLHDC4 mRNA (PMID 32699268)
- [Acrolein co-treated with methacrylaldehyde co-treated with Ozone] results in increased oxidation of KLHDC4 mRNA (PMID 32845096)
- [Air Pollutants results in increased abundance of [Acrolein co-treated with methacrylaldehyde co-treated with alpha-pinene co-treated with Ozone]] which results in increased oxidation of KLHDC4 mRNA (PMID 32699268)
- [Acrolein co-treated with methacrylaldehyde co-treated with alpha-pinene co-treated with Ozone] results in decreased expression of KLHL13 mRNA (PMID 32699268)
- [Acrolein co-treated with methacrylaldehyde co-treated with Ozone] results in decreased expression of KLHL13 mRNA (PMID 32845096)
- [Air Pollutants results in increased abundance of [Acrolein co-treated with methacrylaldehyde co-treated with alpha-pinene co-treated with Ozone]] which results in decreased expression of KLHL13 mRNA (PMID 32699268)
- [Acrolein co-treated with methacrylaldehyde co-treated with alpha-pinene co-treated with Ozone] results in decreased expression of and results in increased oxidation of KLHL21 mRNA (PMID 32699268)
- [Air Pollutants results in increased abundance of [Acrolein co-treated with methacrylaldehyde co-treated with alpha-pinene co-treated with Ozone]] which results in decreased expression of and results in increased oxidation of KLHL21 mRNA (PMID 32699268)
- [Acrolein co-treated with methacrylaldehyde co-treated with alpha-pinene co-treated with Ozone] results in increased expression of KLHL42 mRNA (PMID 32699268)
- [Air Pollutants results in increased abundance of [Acrolein co-treated with methacrylaldehyde co-treated with alpha-pinene co-treated with Ozone]] which results in increased expression of KLHL42 mRNA (PMID 32699268)
- [Acrolein co-treated with methacrylaldehyde co-treated with alpha-pinene co-treated with Ozone] results in increased oxidation of KMT5B mRNA (PMID 32699268)
- [Air Pollutants results in increased abundance of [Acrolein co-treated with methacrylaldehyde co-treated with alpha-pinene co-treated with Ozone]] which results in increased oxidation of KMT5B mRNA (PMID 32699268)
- [Acrolein co-treated with methacrylaldehyde co-treated with alpha-pinene co-treated with Ozone] results in increased oxidation of KNSTRN mRNA (PMID 32699268)
- [Air Pollutants results in increased abundance of [Acrolein co-treated with methacrylaldehyde co-treated with alpha-pinene co-treated with Ozone]] which results in increased oxidation of KNSTRN mRNA (PMID 32699268)
- [Acrolein co-treated with methacrylaldehyde co-treated with alpha-pinene co-treated with Ozone] results in increased oxidation of KPNB1 mRNA (PMID 32699268)
- [Air Pollutants results in increased abundance of [Acrolein co-treated with methacrylaldehyde co-treated with alpha-pinene co-treated with Ozone]] which results in increased oxidation of KPNB1 mRNA (PMID 32699268)
- [Acrolein co-treated with methacrylaldehyde co-treated with alpha-pinene co-treated with Ozone] results in decreased expression of KRI1 mRNA (PMID 32699268)
- [Air Pollutants results in increased abundance of [Acrolein co-treated with methacrylaldehyde co-treated with alpha-pinene co-treated with Ozone]] which results in decreased expression of KRI1 mRNA (PMID 32699268)
- [Acrolein co-treated with methacrylaldehyde co-treated with alpha-pinene co-treated with Ozone] results in increased expression of KRIT1 mRNA (PMID 32699268)
- [Air Pollutants results in increased abundance of [Acrolein co-treated with methacrylaldehyde co-treated with alpha-pinene co-treated with Ozone]] which results in increased expression of KRIT1 mRNA (PMID 32699268)
- [Acrolein co-treated with methacrylaldehyde co-treated with alpha-pinene co-treated with Ozone] affects the expression of KRT18 mRNA (PMID 32699268)
- [Air Pollutants results in increased abundance of [Acrolein co-treated with methacrylaldehyde co-treated with alpha-pinene co-treated with Ozone]] which affects the expression of KRT18 mRNA (PMID 32699268)
- [Acrolein co-treated with methacrylaldehyde co-treated with alpha-pinene co-treated with Ozone] results in increased oxidation of KRT5 mRNA (PMID 32699268)
- [Air Pollutants results in increased abundance of [Acrolein co-treated with methacrylaldehyde co-treated with alpha-pinene co-treated with Ozone]] which results in increased oxidation of KRT5 mRNA (PMID 32699268)
- [Acrolein co-treated with methacrylaldehyde co-treated with alpha-pinene co-treated with Ozone] results in increased oxidation of KRT7 mRNA (PMID 32699268)
- [Air Pollutants results in increased abundance of [Acrolein co-treated with methacrylaldehyde co-treated with alpha-pinene co-treated with Ozone]] which results in increased oxidation of KRT7 mRNA (PMID 32699268)
- [Acrolein co-treated with methacrylaldehyde co-treated with alpha-pinene co-treated with Ozone] results in decreased expression of KTN1 mRNA (PMID 32699268)
- [Air Pollutants results in increased abundance of [Acrolein co-treated with methacrylaldehyde co-treated with alpha-pinene co-treated with Ozone]] which results in decreased expression of KTN1 mRNA (PMID 32699268)
- [Acrolein co-treated with methacrylaldehyde co-treated with alpha-pinene co-treated with Ozone] results in increased oxidation of KXD1 mRNA (PMID 32699268)
- [Air Pollutants results in increased abundance of [Acrolein co-treated with methacrylaldehyde co-treated with alpha-pinene co-treated with Ozone]] which results in increased oxidation of KXD1 mRNA (PMID 32699268)
- [Acrolein co-treated with methacrylaldehyde co-treated with alpha-pinene co-treated with Ozone] results in increased oxidation of LAD1 mRNA (PMID 32699268)
- [Air Pollutants results in increased abundance of [Acrolein co-treated with methacrylaldehyde co-treated with alpha-pinene co-treated with Ozone]] which results in increased oxidation of LAD1 mRNA (PMID 32699268)
- [Acrolein co-treated with methacrylaldehyde co-treated with alpha-pinene co-treated with Ozone] results in decreased expression of and results in increased oxidation of LAMA3 mRNA (PMID 32699268)
- [Air Pollutants results in increased abundance of [Acrolein co-treated with methacrylaldehyde co-treated with alpha-pinene co-treated with Ozone]] which results in decreased expression of and results in increased oxidation of LAMA3 mRNA (PMID 32699268)
- [Acrolein co-treated with methacrylaldehyde co-treated with alpha-pinene co-treated with Ozone] results in decreased expression of LAMB1 mRNA (PMID 32699268)
- [Air Pollutants results in increased abundance of [Acrolein co-treated with methacrylaldehyde co-treated with alpha-pinene co-treated with Ozone]] which results in decreased expression of LAMB1 mRNA (PMID 32699268)
- [Acrolein co-treated with methacrylaldehyde co-treated with alpha-pinene co-treated with Ozone] results in increased oxidation of LAMB3 mRNA (PMID 32699268)
- [Air Pollutants results in increased abundance of [Acrolein co-treated with methacrylaldehyde co-treated with alpha-pinene co-treated with Ozone]] which results in increased oxidation of LAMB3 mRNA (PMID 32699268)
- [Acrolein co-treated with methacrylaldehyde co-treated with alpha-pinene co-treated with Ozone] results in increased expression of LARP4 mRNA (PMID 32699268)
- [Air Pollutants results in increased abundance of [Acrolein co-treated with methacrylaldehyde co-treated with alpha-pinene co-treated with Ozone]] which results in increased expression of LARP4 mRNA (PMID 32699268)
- [Acrolein co-treated with methacrylaldehyde co-treated with alpha-pinene co-treated with Ozone] results in decreased expression of LAT2 mRNA (PMID 32699268)
- [Air Pollutants results in increased abundance of [Acrolein co-treated with methacrylaldehyde co-treated with alpha-pinene co-treated with Ozone]] which results in decreased expression of LAT2 mRNA (PMID 32699268)
- [Acrolein co-treated with methacrylaldehyde co-treated with alpha-pinene co-treated with Ozone] results in increased expression of LBR mRNA (PMID 32699268)
- [Acrolein co-treated with methacrylaldehyde co-treated with Ozone] results in increased expression of LBR mRNA (PMID 32845096)
- [Air Pollutants results in increased abundance of [Acrolein co-treated with methacrylaldehyde co-treated with alpha-pinene co-treated with Ozone]] which results in increased expression of LBR mRNA (PMID 32699268)
- [Acrolein co-treated with methacrylaldehyde co-treated with alpha-pinene co-treated with Ozone] results in increased oxidation of LCMT1 mRNA (PMID 32699268)
- [Air Pollutants results in increased abundance of [Acrolein co-treated with methacrylaldehyde co-treated with alpha-pinene co-treated with Ozone]] which results in increased oxidation of LCMT1 mRNA (PMID 32699268)
- [Acrolein co-treated with methacrylaldehyde co-treated with alpha-pinene co-treated with Ozone] results in decreased expression of LDLR mRNA (PMID 32699268)
- [Air Pollutants results in increased abundance of [Acrolein co-treated with methacrylaldehyde co-treated with alpha-pinene co-treated with Ozone]] which results in decreased expression of LDLR mRNA (PMID 32699268)
- [Acrolein co-treated with methacrylaldehyde co-treated with alpha-pinene co-treated with Ozone] results in increased expression of LENG8 mRNA (PMID 32699268)
- [Acrolein co-treated with methacrylaldehyde co-treated with Ozone] results in increased expression of LENG8 mRNA (PMID 32845096)
- [Air Pollutants results in increased abundance of [Acrolein co-treated with methacrylaldehyde co-treated with alpha-pinene co-treated with Ozone]] which results in increased expression of LENG8 mRNA (PMID 32699268)
- [Acrolein co-treated with methacrylaldehyde co-treated with alpha-pinene co-treated with Ozone] results in increased expression of and results in increased oxidation of LEPR mRNA (PMID 32699268)
- [Acrolein co-treated with methacrylaldehyde co-treated with Ozone] results in increased expression of LEPR mRNA (PMID 32845096)
- [Air Pollutants results in increased abundance of [Acrolein co-treated with methacrylaldehyde co-treated with alpha-pinene co-treated with Ozone]] which results in increased expression of and results in increased oxidation of LEPR mRNA (PMID 32699268)
- [Acrolein co-treated with methacrylaldehyde co-treated with alpha-pinene co-treated with Ozone] results in increased expression of LEPROTL1 mRNA (PMID 32699268)
- [Air Pollutants results in increased abundance of [Acrolein co-treated with methacrylaldehyde co-treated with alpha-pinene co-treated with Ozone]] which results in increased expression of LEPROTL1 mRNA (PMID 32699268)
- [Acrolein co-treated with methacrylaldehyde co-treated with alpha-pinene co-treated with Ozone] affects the expression of LETMD1 mRNA (PMID 32699268)
- [Acrolein co-treated with methacrylaldehyde co-treated with Ozone] results in decreased expression of LETMD1 mRNA (PMID 32845096)
- [Air Pollutants results in increased abundance of [Acrolein co-treated with methacrylaldehyde co-treated with alpha-pinene co-treated with Ozone]] which affects the expression of LETMD1 mRNA (PMID 32699268)
- [Acrolein co-treated with methacrylaldehyde co-treated with alpha-pinene co-treated with Ozone] results in increased oxidation of LGALS3BP mRNA (PMID 32699268)
- [Air Pollutants results in increased abundance of [Acrolein co-treated with methacrylaldehyde co-treated with alpha-pinene co-treated with Ozone]] which results in increased oxidation of LGALS3BP mRNA (PMID 32699268)
- [Acrolein co-treated with methacrylaldehyde co-treated with alpha-pinene co-treated with Ozone] results in decreased expression of LGALS8 mRNA (PMID 32699268)
- [Air Pollutants results in increased abundance of [Acrolein co-treated with methacrylaldehyde co-treated with alpha-pinene co-treated with Ozone]] which results in decreased expression of LGALS8 mRNA (PMID 32699268)
- [Acrolein co-treated with methacrylaldehyde co-treated with alpha-pinene co-treated with Ozone] results in increased oxidation of LGALSL mRNA (PMID 32699268)
- [Air Pollutants results in increased abundance of [Acrolein co-treated with methacrylaldehyde co-treated with alpha-pinene co-treated with Ozone]] which results in increased oxidation of LGALSL mRNA (PMID 32699268)
- [Acrolein co-treated with methacrylaldehyde co-treated with alpha-pinene co-treated with Ozone] results in increased oxidation of LGMN mRNA (PMID 32699268)
- [Air Pollutants results in increased abundance of [Acrolein co-treated with methacrylaldehyde co-treated with alpha-pinene co-treated with Ozone]] which results in increased oxidation of LGMN mRNA (PMID 32699268)
- [Acrolein co-treated with methacrylaldehyde co-treated with alpha-pinene co-treated with Ozone] results in increased oxidation of LGR4 mRNA (PMID 32699268)
- [Air Pollutants results in increased abundance of [Acrolein co-treated with methacrylaldehyde co-treated with alpha-pinene co-treated with Ozone]] which results in increased oxidation of LGR4 mRNA (PMID 32699268)
- [Acrolein co-treated with methacrylaldehyde co-treated with alpha-pinene co-treated with Ozone] results in decreased expression of LIF mRNA (PMID 32699268)
- [Air Pollutants results in increased abundance of [Acrolein co-treated with methacrylaldehyde co-treated with alpha-pinene co-treated with Ozone]] which results in decreased expression of LIF mRNA (PMID 32699268)
- [Acrolein co-treated with methacrylaldehyde co-treated with alpha-pinene co-treated with Ozone] results in decreased expression of LIFR mRNA (PMID 32699268)
- [Air Pollutants results in increased abundance of [Acrolein co-treated with methacrylaldehyde co-treated with alpha-pinene co-treated with Ozone]] which results in decreased expression of LIFR mRNA (PMID 32699268)
- [Acrolein co-treated with methacrylaldehyde co-treated with alpha-pinene co-treated with Ozone] results in increased oxidation of LIG1 mRNA (PMID 32699268)
- [Air Pollutants results in increased abundance of [Acrolein co-treated with methacrylaldehyde co-treated with alpha-pinene co-treated with Ozone]] which results in increased oxidation of LIG1 mRNA (PMID 32699268)
- [Acrolein co-treated with methacrylaldehyde co-treated with alpha-pinene co-treated with Ozone] results in decreased expression of LIG4 mRNA (PMID 32699268)
- [Acrolein co-treated with methacrylaldehyde co-treated with Ozone] results in decreased expression of LIG4 mRNA (PMID 32845096)
- [Air Pollutants results in increased abundance of [Acrolein co-treated with methacrylaldehyde co-treated with alpha-pinene co-treated with Ozone]] which results in decreased expression of LIG4 mRNA (PMID 32699268)
- [Acrolein co-treated with methacrylaldehyde co-treated with alpha-pinene co-treated with Ozone] results in increased oxidation of LIMA1 mRNA (PMID 32699268)
- [Acrolein co-treated with methacrylaldehyde co-treated with Ozone] results in increased oxidation of LIMA1 mRNA (PMID 32845096)
- [Air Pollutants results in increased abundance of [Acrolein co-treated with methacrylaldehyde co-treated with alpha-pinene co-treated with Ozone]] which results in increased oxidation of LIMA1 mRNA (PMID 32699268)
- [Acrolein co-treated with methacrylaldehyde co-treated with alpha-pinene co-treated with Ozone] results in increased oxidation of LIMCH1 mRNA (PMID 32699268)
- [Acrolein co-treated with methacrylaldehyde co-treated with Ozone] results in increased oxidation of LIMCH1 mRNA (PMID 32845096)
- [Air Pollutants results in increased abundance of [Acrolein co-treated with methacrylaldehyde co-treated with alpha-pinene co-treated with Ozone]] which results in increased oxidation of LIMCH1 mRNA (PMID 32699268)
- [Acrolein co-treated with methacrylaldehyde co-treated with alpha-pinene co-treated with Ozone] results in increased expression of LIN54 mRNA (PMID 32699268)
- [Air Pollutants results in increased abundance of [Acrolein co-treated with methacrylaldehyde co-treated with alpha-pinene co-treated with Ozone]] which results in increased expression of LIN54 mRNA (PMID 32699268)
- [Acrolein co-treated with methacrylaldehyde co-treated with alpha-pinene co-treated with Ozone] results in decreased expression of LINC00472 mRNA (PMID 32699268)
- [Air Pollutants results in increased abundance of [Acrolein co-treated with methacrylaldehyde co-treated with alpha-pinene co-treated with Ozone]] which results in decreased expression of LINC00472 mRNA (PMID 32699268)
- [Acrolein co-treated with methacrylaldehyde co-treated with alpha-pinene co-treated with Ozone] results in increased expression of LINC01278 mRNA (PMID 32699268)
- [Air Pollutants results in increased abundance of [Acrolein co-treated with methacrylaldehyde co-treated with alpha-pinene co-treated with Ozone]] which results in increased expression of LINC01278 mRNA (PMID 32699268)
- [Acrolein co-treated with methacrylaldehyde co-treated with alpha-pinene co-treated with Ozone] results in increased expression of LINC-PINT mRNA (PMID 32699268)
- [Air Pollutants results in increased abundance of [Acrolein co-treated with methacrylaldehyde co-treated with alpha-pinene co-treated with Ozone]] which results in increased expression of LINC-PINT mRNA (PMID 32699268)
- [Acrolein co-treated with methacrylaldehyde co-treated with alpha-pinene co-treated with Ozone] results in increased oxidation of LMAN2L mRNA (PMID 32699268)
- [Air Pollutants results in increased abundance of [Acrolein co-treated with methacrylaldehyde co-treated with alpha-pinene co-treated with Ozone]] which results in increased oxidation of LMAN2L mRNA (PMID 32699268)
- [Acrolein co-treated with methacrylaldehyde co-treated with alpha-pinene co-treated with Ozone] results in decreased expression of and results in increased oxidation of LMNA mRNA (PMID 32699268)
- [Acrolein co-treated with methacrylaldehyde co-treated with Ozone] results in decreased expression of and results in increased oxidation of LMNA mRNA (PMID 32845096)
- [Air Pollutants results in increased abundance of [Acrolein co-treated with methacrylaldehyde co-treated with alpha-pinene co-treated with Ozone]] which results in decreased expression of and results in increased oxidation of LMNA mRNA (PMID 32699268)
- [Acrolein co-treated with methacrylaldehyde co-treated with alpha-pinene co-treated with Ozone] results in increased oxidation of LMNB1 mRNA (PMID 32699268)
- [Air Pollutants results in increased abundance of [Acrolein co-treated with methacrylaldehyde co-treated with alpha-pinene co-treated with Ozone]] which results in increased oxidation of LMNB1 mRNA (PMID 32699268)
- [Acrolein co-treated with methacrylaldehyde co-treated with alpha-pinene co-treated with Ozone] results in increased oxidation of LMO7 mRNA (PMID 32699268)
- [Air Pollutants results in increased abundance of [Acrolein co-treated with methacrylaldehyde co-treated with alpha-pinene co-treated with Ozone]] which results in increased oxidation of LMO7 mRNA (PMID 32699268)
- [Acrolein co-treated with methacrylaldehyde co-treated with alpha-pinene co-treated with Ozone] results in decreased expression of LNPEP mRNA (PMID 32699268)
- [Air Pollutants results in increased abundance of [Acrolein co-treated with methacrylaldehyde co-treated with alpha-pinene co-treated with Ozone]] which results in decreased expression of LNPEP mRNA (PMID 32699268)
- [Acrolein co-treated with methacrylaldehyde co-treated with alpha-pinene co-treated with Ozone] results in increased oxidation of LPCAT1 mRNA (PMID 32699268)
- [Air Pollutants results in increased abundance of [Acrolein co-treated with methacrylaldehyde co-treated with alpha-pinene co-treated with Ozone]] which results in increased oxidation of LPCAT1 mRNA (PMID 32699268)
